carrageenan biosynthesis

Organisms with evidence: not recorded in this copy
Source: MetaCyc
The source copy stores no step order; order and directions below are inferred from shared metabolites.

Identifier: PWY-6403
Pathway class: Polysaccharide Biosynthesis
Expected taxonomic range: Rhodophyta

Reaction steps:
1. ν-carrageenan => ι-carrageenose + 2 sulfate (EC 2.5.1.-; RXN-11096)
   enzyme: D-galactose-2,6-sulfohydrolase, gene not recorded (protein D-galactose-2,6-sulfurylase II)
2. μ-carrageenan + oxygen => κ-carrageenose + 2 sulfate + 2 H+ (RXN-11100)
   enzyme: μ- carrageenan sulfohydrolase, gene not recorded
